Rab5 GDP/GTP exchange factor (gene RABGEF1, UniProt Q9UJ41, HMDBP08515, locus 7q11.21); also called RAP1, Rabaptin-5-associated exchange factor for Rab5, Rabex-5

Organism: Homo sapiens
Location: Cytoplasm; Early endosome; Recycling endosome
General function: Involved in DNA binding
Specific function: Rab effector protein acting as linker between gamma- adaptin, RAB4A or RAB5A. Involved in endocytic membrane fusion and membrane trafficking of recycling endosomes. Stimulates nucleotide exchange on RAB5A. Can act as a ubiquitin ligase
Domains: VPS9 (PF02204), zf-A20 (PF01754)

Associated metabolites:
Guanosine triphosphate

Gene Ontology:
Function: cation binding; dna binding; nucleic acid binding; zinc ion binding; transition metal ion binding; binding; metal ion binding; ion binding

References:
PMID 14702039, PMID 15489334, PMID 19608861, PMID 18669648, PMID 18691976, PMID 18088087, PMID 19413330, PMID 12853948, PMID 12505986, PMID 9323142, PMID 11452015, PMID 11098082, PMID 15339665, PMID 16499958, PMID 17450153